Organism: Homo sapiens
Source: PhosphoSitePlus regulatory sites

Modified sites with a known effect (5):
- K732 sumoylation: VQGNSSIkLELDASK | function: intracellular localization | process: transcription, induced | protein binding: PR (induced) | PMID 12529333
- K774 sumoylation: SLDDVKVkVEKKEQM | function: intracellular localization | process: transcription, induced | protein binding: PR (induced) | PMID 12529333
- T1179 phosphorylation: NYGTNPGtPPASTSP | domain DUF1518 | process: transcription, altered | PMID 11073973; 12163482
- S1185 phosphorylation: GTPPASTsPFSQLAA | domain DUF1518 | process: transcription, altered | PMID 11073973; 12163482
- T1426 phosphorylation: KPTSGPQtPQAQQKS | process: transcription, induced | PMID 21550420

Protein: NCOA1 (nuclear receptor coactivator 1)
Protein type: ACETYLTRANSFERASE; Acetyltransferase; DNA-binding; EC 2.3.1.48; Nuclear receptor co-regulator; Oncoprotein; Transcription, coactivator/corepressor
UniProt: Q15788
